Relations of Homo sapiens MIR151B in Comparative Toxicogenomics Database, through Pathway Commons

MIR151B is affected by paracetamol [PMID 28545106]; progesterone [PMID 30328349].